Caption: Correlation analysis of differential metabolites is conducted at three time points. Different background colors represent various metabolic pathways. “↓” indicates downregulated differential metabolites, while “↑” indicates upregulated differential metabolites
Paper: Metabolomic signatures reveal mechanisms of rumen-protected glutathione in mitigating oxidative stress and regulating inflammatory networks in transition dairy cows. Yuxi Song, et al. Anim Nutr. 2025 Dec;23(NA). PMC12702415, F4
Pathway figure: Correlation analysis of differential metabolites is conducted at three time points
